Pathway figure: Schematic model of chimeric DNA synthesis and the interactions between DCR-HEL (RT-HEL), reverse-transcriptase (RT), retrotransposon DNA and viral dsRNA
Paper: Potential Role of Accessory Domains in Polyproteins Encoded by Retrotransposons in Anti-viral Defense of Host Cells. Sergey Y. Morozov, et al. Front Microbiol. 2018;9:3193. PMC6338049, F1

Caption: Schematic model of chimeric DNA synthesis and the interactions between DCR-HEL (RT-HEL), reverse-transcriptase (RT), retrotransposon DNA and viral dsRNA. Uptake of viral genomic RNA and synthesis of double-stranded replicative form RNA in cell cytoplasm stimulates chimeric circular and linear DNA production which allows increased de novo synthesis of virus-specific small RNAs and efficient antiviral RNAi response. Right part of the figure shows the hypothetical pathway specific for Lepidoptera insect species. DCR-HEL is shown in green; RT-HEL is shown in gray. Retrotransposon-specific RNA, DNA, and RNAi are shown in red; virus-specific RNA, DNA, and RNAi are shown in blue. DNA-specific steps are shown in pinkish areas; RNA-specific steps are shown in bluish areas.
